MNXR164488: reaction in the MetaNetX namespace

Reaction: a soluble [acyl-carrier protein] + Desepoxy-mupirocin P = deoxymupirocin P-[acp] + H2O
Mass and charge balanced.
EC numbers: 3.1.2.M5

The same reaction in each source database:
- MetaCyc RXN-19869: deoxymupirocin P-[acp] + H2O => deoxymupirocin P + a soluble [acyl-carrier protein] + H+
